Pathway: coenzyme A biosynthesis
Organism: Burkholderia pseudomallei (strain K96243)

Class: Cofactor biosynthesis

Sub-pathway: CoA from (R)-pantothenate
Step 1 of 5: Type III pantothenate kinase, gene coaX (BPSL0397), UniProt Q63XZ2, EC 2.7.1.33
  (R)-pantothenate + ATP = (R)-4'-phosphopantothenate + ADP + H(+) [RHEA:16373]
  Cofactors: NH4(+), K(+)
  Location: Cytoplasm
  Function: Catalyzes the phosphorylation of pantothenate (Pan), the first step in CoA biosynthesis.
  Evidence for the pathway: by sequence model
Step 4 of 5: Phosphopantetheine adenylyltransferase, gene coaD (BPSL0516), UniProt Q63XM3, EC 2.7.7.3
  (R)-4'-phosphopantetheine + ATP + H(+) = 3'-dephospho-CoA + diphosphate [RHEA:19801]
  Cofactors: Mg(2+)
  Location: Cytoplasm
  Function: Reversibly transfers an adenylyl group from ATP to 4'-phosphopantetheine, yielding dephospho-CoA (dPCoA) and pyrophosphate.
  Evidence for the pathway: by sequence model
Step 5 of 5: Dephospho-CoA kinase, gene coaE (BPSL3011), UniProt P0DMK3, EC 2.7.1.24
  3'-dephospho-CoA + ATP = ADP + CoA + H(+) [RHEA:18245]
  Location: Cytoplasm
  Function: Catalyzes the phosphorylation of the 3'-hydroxyl group of dephosphocoenzyme A to form coenzyme A.
  Evidence for the pathway: by sequence model
